MAP2K6 (Homo sapiens): relations recorded in Comparative Toxicogenomics Database
Pathway Commons computed the links between genes from records about chemicals. Many just mean that two genes share a chemical or a treatment in the cited papers.

MAP2K6 changes the state of JUN [PMID 9442025]; STAT3 [PMID 9153303, 18791200].
MAP2K6 controls expression of ATG5 [PMID 9442025]; CFTR [PMID 9442025]; GJA1 [PMID 29180066]; HMOX1 [PMID 20888885]; SNAI1 [PMID 18791200]; TYMP.
MAP2K6 has its expression controlled by NOG [PMID 27188386]; TGFB1 [PMID 30165855].
MAP2K6 has its state changed by VEGFA.
MAP2K6 is affected by (-)-epigallocatechin 3-gallate [PMID 22079256]; 1,1,1-Trichloro-2-(o-chlorophenyl)-2-(p-chlorophenyl)ethane [PMID 22609851]; 17beta-estradiol [PMID 17404688, 25210133, 30165855, 31614463]; 2,3,7,8-tetrachlorodibenzodioxine [PMID 21570461, 22574217, 28922406]; 4-hydroxyphenyl retinamide [PMID 16407847]; Arsenic [PMID 25304211, 29248574]; Arsenic Trioxide [PMID 16818652, 26705709]; CGP 52608 [PMID 28238834]; Copper [PMID 20971185, 25167922, 30911355]; Didecyldimethylammonium [PMID 32763356]; FR900359 [PMID 37730182]; Glyphosate [PMID 31295307]; L-ascorbic acid [PMID 16407847]; N(alpha)-methyl-L-tryptophan [PMID 31054353]; N-acetyl-L-cysteine [PMID 18703135]; Nonylphenol [PMID 24039973]; PP2 [PMID 20181660]; Ptaquiloside [PMID 22143989]; S-(1,2-dichlorovinyl)-L-cysteine [PMID 33725128]; SB 203580 [PMID 27278863]; Salinomycin [PMID 30796972]; Securinine [PMID 32662633]; Sulfates [PMID 25395096]; Vanadium [PMID 19000753]; aflatoxin B1 [PMID 20106945, 21632981, 21641981, 22100608, 27153756].
MAP2K6 is affected by all-trans-retinoic acid [PMID 21934132, 33167477]; alpha phellandrene [PMID 25075043]; andrographolide [PMID 24814888]; anthra[1,9-cd]pyrazol-6(2H)-one [PMID 27278863]; aristolochic acid A [PMID 33212167]; atazanavir sulfate [PMID 32152650]; azathioprine [PMID 22623647]; benzene [PMID 33064461]; benzo[a]pyrene [PMID 19770486, 20106945, 21569818, 21632981, 21714911, 22316170 and 1 more]; bis(2-chloroethyl) sulfide [PMID 15251176]; bis(2-ethylhexyl) phthalate [PMID 19850644, 31163220]; bisphenol A [PMID 31601247]; bortezomib [PMID 20977926]; bromoacetate [PMID 19753638]; cadmium dichloride [PMID 12634122, 18021293, 18703135, 32512071]; carbamazepine [PMID 24752500]; chelator [PMID 30911355]; chenodeoxycholic acid [PMID 32152650, 33819548]; cisplatin [PMID 27392435]; copper(II) sulfate [PMID 19549813]; crocidolite asbestos [PMID 18687144]; cyclosporin A [PMID 20106945, 21632981, 25562108, 27989131, 32152650]; deoxycholic acid [PMID 32152650, 33819548]; deoxynivalenol [PMID 20181660]; dichromium trioxide [PMID 12634122].
MAP2K6 is affected by diclofenac [PMID 24752500]; dicrotophos [PMID 28302478]; disodium selenite [PMID 16705456, 18175754]; dorsomorphin [PMID 27188386]; doxorubicin [PMID 15870702]; entinostat [PMID 26272509]; flame retardant [PMID 27219277]; folic acid [PMID 21867686]; fulvestrant [PMID 31601247]; gemcitabine [PMID 15003513]; genistein [PMID 26865667]; glycochenodeoxycholic acid [PMID 32152650, 33819548]; glycocholic acid [PMID 32152650, 33819548]; glycodeoxycholic acid [PMID 32152650, 33819548]; hydrogen peroxide [PMID 20044591]; iron dichloride [PMID 35984750]; lead diacetate [PMID 12634122]; lycopene [PMID 17337101]; mercury dibromide [PMID 26272509, 27188386]; mercury dichloride [PMID 27188386]; methotrexate [PMID 19100307]; methylmercury chloride [PMID 26272509, 28001369]; mono(2-ethylhexyl) phthalate [PMID 36695872]; nefazodone [PMID 32152650]; obeticholic acid [PMID 27939613].
MAP2K6 is affected by organoselenium compound [PMID 25167922]; ouabain [PMID 28795476]; p-chloromercuribenzoic acid [PMID 26272509, 27188386]; panobinostat [PMID 27188386]; paracetamol [PMID 29067470, 33387578, 33819548]; phenylmercury acetate [PMID 26272509, 27188386]; potassium chromate [PMID 22079256]; progesterone [PMID 17404688]; quercetin [PMID 21632981, 27514524]; sevoflurane [PMID 18349187]; silicon dioxide [PMID 22300531, 25895662]; sodium arsenite [PMID 12634122, 17879257]; sulforaphane [PMID 26833863, 31838189]; tanespimycin [PMID 30796972]; tartrazine [PMID 33819548]; tert-butyl hydroperoxide [PMID 17003459]; trichostatin A [PMID 23558232, 24935251, 26272509, 27188386]; triclosan [PMID 33819548]; tris(2-butoxyethyl) phosphate [PMID 29024780]; troglitazone [PMID 19140230]; urethane [PMID 28818685]; valproic acid [PMID 23179753, 24383497, 24935251, 25192806, 26272509, 27188386 and 2 more].
MAP2K6 is in a complex with RORA.